zosuquidar trihydrochloride
organism not stated, Comparative Toxicogenomics Database, MeSH C095179

Zosuquidar trihydrochloride results in decreased activity of protein:
- ABCB1 (PMID 24321342)
- ABCG2 (PMID 23856525)

Interactions in context:
- zosuquidar trihydrochloride inhibits the reaction [ABCG2 protein results in increased transport of bisbenzimide ethoxide trihydrochloride] (PMID 23856525)
